Organism: Homo sapiens
Source: UniProt tissue, tissue

Members (3):
- KCNK16, KCNK17, KCNK5

Category: Both endocrine (alpha)